Candidate Homo sapiens genes, from OCR of the figure and alias matching: AMH, AMHR2, FSHR, SMAD1, SMAD5, SRC, CTNNB1, SMAD6, SMAD4, FOXO1, TLX2, MMP2, HAT1, CDK2

Caption: AMH and FSH signaling pathways, cellular outcomes, and main functions in IVF practice. (Blue cell) AMH binds to the Amhr2 receptor, leading to the formation of the Amhr2-Alk2, 3, and 6 type 1 transmembrane serine/threonine kinase complex. Activated complex initiates the phosphorylation of Smad proteins 1, 5, and 8. The latter bind to Smad4 allowing entry into the nucleus leading to follicle selection regulating genes. Smad6 which acts as a negative regulation of both BMP and TGF-beta/activin-signaling inhibits nuclear translocation of the activated complex leading to transcriptional suppression of Smad 1, 5, 8 targets. An accessory pathway through AMH stimulated b-catenin activation and subsequent binding to LEF-1 (Lymphoid Enhancer Binding Factor 1) further induces expression of Smad-dependent genes [, , ]. (Pink cell) FSH binding to the Fshr G protein-coupled receptor has been shown to activate the Gαs/cAMP/protein kinase A (PKA) signaling pathway []. Appl1 interacts with the FshR to trigger the PI3K signaling pathway while Src family members promote a similar activation in an FSH-dependant fashion, while triggering a similar response for the ERK cascade [, ]. Coupling of FshR to Gαh (tissue transglutaminase) leads to PLCδ activation []. Downstream effectors of these cascades, namely, Foxo1, Creb, and c-Jun, become activated through phosphorylation and translocate to the nucleus, leading to the expression of follicular development regulating genes as well as driving the expression of Estradiol. The FSH signaling cascades have been extensively reviewed in []
Paper: Combinational approach of retrospective clinical evidence and transcriptomics highlight AMH superiority to FSH, as successful ICSI outcome predictor. Stavroula Lila Kastora, et al. J Assist Reprod Genet. 2020 Jul;37(7):1623-1635. PMC7376803, F1
Pathway figure: AMH and FSH signaling pathways, cellular outcomes, and main functions in IVF practice
